APH1B (anterior pharynx defective 1 homolog B (C. elegans))
Signalling relations curated in SPIKE. Organism: Homo sapiens.

- Member of: APP-cleavage (complex)
- Interacts with: PSEN2 [PMID 12297508]